Organism: Candida tropicalis (strain ATCC MYA-3404 / T1) (Yeast)

Sub-pathway: protein N(6)-(lipoyl)lysine from octanoyl-[acyl-carrier-protein]
Step 2 of 2: Lipoyl synthase, mitochondrial, gene CTRG_00165, UniProt C5M276, EC 2.8.1.8
  [[Fe-S] cluster scaffold protein carrying a second [4Fe-4S](2+) cluster] + N(6)-octanoyl-L-lysyl-[protein] + 2 oxidized [2Fe-2S]-[ferredoxin] + 2 S-adenosyl-L-methionine + 4 H(+) = [[Fe-S] cluster scaffold protein] + N(6)-[(R)-dihydrolipoyl]-L-lysyl-[protein] + 4 Fe(3+) + 2 hydrogen sulfide + 2 5'-deoxyadenosine + 2 L-methionine + 2 reduced [2Fe-2S]-[ferredoxin] [RHEA:16585]
  Cofactors: [4Fe-4S] cluster
  Location: Mitochondrion
  Evidence for the pathway: by sequence model

Pathway: protein lipoylation via endogenous pathway (protein modification) in Candida tropicalis (strain ATCC MYA-3404 / T1) (Yeast).
